Pathway figure: Hereditary Disorder, Organismal Injury and Abnormalities, Respiratory Disease Ingenuity Pathway Analysis (IPA) Network
Paper: Symptom Science: Omics Supports Common Biological Underpinnings Across Symptoms. Maura K. McCall, et al. Biol Res Nurs. 2018 Mar;20(2):183-191. PMC5942524, F3
Candidate Homo sapiens genes, from OCR of the figure and alias matching: CRP, IL10, IL1A

Caption: Hereditary Disorder, Organismal Injury and Abnormalities, Respiratory Disease Ingenuity Pathway Analysis (IPA) Network. Genes colored gray are among the 27 genes we are exploring in this review; those colored blue have potential for future research. Bright blue relationships are drawn to or from the review genes to highlight relationships. (Readers viewing the paper version of this article are referred to the online version to view the figure in color.) Reviewed genes included in this network are APOE = apolipoprotein E gene; CRP = C-reactive protein gene; IL6 = interleukin 6 gene; IL10 = interleukin 10 gene; IL1A = interleukin 1 alpha gene; IL1B = interleukin 1 beta gene; IL1RN = interleukin 1 receptor antagonist gene; TNF = tumor necrosis factor gene. Figures produced from IPA are available under an open-access CC-BY license for purposes of publication.
